Working model
mTOR inhibition triggers mitochondrial fragmentation in cardiomyocytes through proteosome-dependent prohibitin degradation and OPA-1 cleavage. Hugo E. Verdejo, et al. Cell Commun Signal. 2025;23(NA). PMC12125784, F6

Working model. Pharmacological activation of AMPK promotes mitochondrial fission via the mTOR pathway, as siRNA targeting TSC2 reverses the mitochondrial changes induced by AICAR. AMPK activation through AICAR or nutrient deprivation impairs mitochondrial connectivity and function. Similarly, rapamycin-induced mTORC1 inhibition alters mitochondrial phenotype and reduces oxidative capabilities. Constitutively active mTORC1 (via TSC2 silencing) prevents AMPK-induced changes in mitochondrial morphology and function, highlighting mTOR’s key role in this pathway. Additionally, mTOR inhibition by rapamycin significantly reduces phosphorp70S6K levels and promotes mitochondrial fragmentation and dysfunction in cultured rat cardiomyocytes. Genetic interventions with siRNAs targeting Oma1 and TSC2 and mTOR knockout mice confirmed mTOR’s role in inducing mitochondrial fragmentation through OPA-1 processing. Rapamycin treatment also increased ubiquitinated PHB1 levels. Prohibitin proteins are crucial for mitochondrial fragmentation under rapamycin-induced stress, and this regulation of Prohibitins and mitochondrial morphology changes in cardiomyocytes is intricately linked to their metabolic status, driven by AMPK activation and mTOR signaling

Possible Homo sapiens genes, matched automatically to the figure's text: TSC2, OPA1, PHB1, PHB2, OMA1
